Ortholog: D-apiose dehydrogenase
KEGG ortholog K23244
Symbol: apsD
EC: 1.1.1.420
